Regulog: CymR - Clostridia-1
Species: Clostridia-1
Database: RegPrecise 3
Biological process: Cysteine metabolism
Regulator family: Rrf2
Regulator type: Transcription factor
Regulation mode: repressor
Genomes: Clostridium beijerincki NCIMB 8052 (5 genes); Clostridium tetani E88 (1 genes); Clostridium acetobutylicum ATCC 824 (20 genes); Clostridium botulinum A str. ATCC 3502 (4 genes); Clostridium butyricum 5521 (9 genes)
Most common sites: AAAATCCTACTAAACATATATGAATAT, TAAAACACAGTAAACAAATAAGAATAA, ATAAATATACTAATTATATAGGAATTG, TAATTCCCATTGAAATAATAGGAATTA, ATAATCATACTAAACATATAGGAATAG, ATATTCATATTAATATAGTAGGAATTA

Regulated gene orthologs, most conserved first:
- mccB (Cystathionine gamma-lyase (EC 4.4.1.1)): 3 of 5 genomes (Cbei_0629, CAC0930, CBY_1162)
- cymR (Predicted transcriptional regulator of cysteine synthase, Rrf2 family): 3 of 5 genomes (CTC01344, CAC2236, CBO1178)
- aprA (Adenylylsulfate reductase alpha-subunit (EC 1.8.99.2)): 2 of 5 genomes (CAC0104, CBY_3242)
- aprB (Adenylylsulfate reductase beta-subunit (EC 1.8.99.2)): 2 of 5 genomes (CAC0105, CBY_3243)
- cysD (Sulfate adenylyltransferase subunit 2 (EC 2.7.7.4)): 2 of 5 genomes (CAC0109, CBY_3244)
- cysN (Sulfate adenylyltransferase subunit 1 (EC 2.7.7.4)): 2 of 5 genomes (CAC0110, CBY_3245)
- CAC0878 (Cysteine ABC transporter permease component): 2 of 5 genomes (CAC0878, CBO1180)
- CAC0880 (Cysteine ABC transporter, substrate-binding protein): 2 of 5 genomes (CAC0880, CBO1181)
- cysK (Cysteine synthase (EC 2.5.1.47)): 2 of 5 genomes (CAC2235, CBO1179)
- sbpA (Sulfate-binding protein Sbp): 1 of 5 genomes (Cbei_4193)
- tcyP (L-cystine uptake protein TcyP): 1 of 5 genomes (Cbei_4344)
- metY (O-acetylhomoserine sulfhydrylase (EC 2.5.1.49) / O-succinylhomoserine sulfhydrylase (EC 2.5.1.48)): 1 of 5 genomes (CAC0102)
- cysC (Adenylylsulfate kinase (EC 2.7.1.25)): 1 of 5 genomes (CAC0103)
- CAC0879 (Cysteine ABC transporter, ATPase component): 1 of 5 genomes (CAC0879)
- CAC3325 (L-Cystine ABC transporter, periplasmic cystine-binding protein TcyA): 1 of 5 genomes (CAC3325)
- CAC3326 (L-Cystine ABC transporter, permease protein TcyB): 1 of 5 genomes (CAC3326)
- CAC3327 (L-Cystine ABC transporter, ATP-binding protein TcyC): 1 of 5 genomes (CAC3327)
- ubiG (SAM-dependent methlytransferase UbiG): 1 of 5 genomes (CAC0929)
- cysT (Sulfate transport system permease protein CysT): 1 of 5 genomes (CBY_3239)
- cysW (Sulfate transport system permease protein CysW): 1 of 5 genomes (CBY_3240)
- cysA (Sulfate and thiosulfate import ATP-binding protein CysA (EC 3.6.3.25)): 1 of 5 genomes (CBY_3241)
- mccA (Cystathionine beta-synthase (EC 4.2.1.22)): 1 of 5 genomes (CBY_1163)
